Organism: Burkholderia sp. 383
Source: RegPrecise 3
Regulator type: Transcription factor
Size: 1 genes in 1 operons
Method: comparative genomics reconstruction; positions are relative to the first gene's start codon

Regulated operons:
Operon Bcep18194_B1881
  Site: CCAGATACAGATTC-(11)-ACCGATACAGCGAT-(17)-ACCGCAACAGATTC-(9)-GAATCTGTCGTGCC at -170 (score 22.9)
  Bcep18194_B1881: hypothetical protein

Regulon: Bamb_3558 regulon
Regulator family: GntR/MocR
Regulator locus tag: Bcep18194_B1880
Regulog: Bamb_3558 - Burkholderia
